A biochemical reaction

## Equation
all-trans-Neurosporene <=> beta-Zeacarotene

## Compounds
* all-trans-Neurosporene (C05431, C40H58)
* beta-Zeacarotene (C05434, C40H58)

## Substrate-product pairs
* all-trans-Neurosporene / beta-Zeacarotene (RC01004)

## Pathways
* Carotenoid biosynthesis (map00906)
* Biosynthesis of secondary metabolites (map01110)

The reaction described above: carotenoid beta-end group lyase (decyclizing)
KEGG reaction R04801

## Enzymes
* lycopene beta-cyclase (EC 5.5.1.19)

## Orthologs
* lycopene beta-cyclase (lcyB, crtL1, K06443): Arabidopsis LYC

## Comment
* lycopene beta cyclase

## Cross-references
* RHEA: 67979
